Ccr2 (MGI:MGI:106185)
Organism: Mus musculus
Type: Gene Ontology causal activity model

Annotated activities:
- Ccr2 has C-C chemokine receptor activity [direct assay: PMID 8662823]
- Ccr2 has cytokine binding; input Ccl2 [physical interaction: PMID 8631787]
- Ccr2 acts causally upstream of or within immune response [mutant phenotype: PMID 10854218]
- Ccr2 acts causally upstream of or within positive regulation of leukocyte tethering or rolling [mutant phenotype: PMID 9342361]
- Ccr2 acts causally upstream of or within homeostasis of number of cells within a tissue [mutant phenotype: PMID 9342361]
- Ccr2 acts causally upstream of or within monocyte chemotaxis (occurs in small intestine lamina propria) [mutant phenotype: PMID 23913046]
- Ccr2 acts causally upstream of or within cellular defense response [mutant phenotype: PMID 9366570]
- Ccr2 acts causally upstream of or within hemopoiesis [mutant phenotype: PMID 9366570]
- Ccr2 acts causally upstream of or within regulation of cell migration [mutant phenotype: PMID 10854218, PMID 10899907, PMID 10993920]
- Ccr2 acts causally upstream of or within cytokine-mediated signaling pathway [sequence alignment: PMID 15995708]
- Ccr2 acts causally upstream of or within inflammatory response [mutant phenotype: PMID 10946288]
- Ccr2 acts causally upstream of or within humoral immune response [mutant phenotype: PMID 10899907]
- Ccr2 acts causally upstream of or within neutrophil clearance [mutant phenotype: PMID 9342361]
- Ccr2 acts causally upstream of or within leukocyte adhesion to vascular endothelial cell [mutant phenotype: PMID 9342361]
- Ccr2 acts causally upstream of or within sensory perception of pain [mutant phenotype: PMID 12808141]
- Ccr2 has protein binding; input Ccl2 [physical interaction: PMID 8662823]
Other statements:
- Ccr2 (located in external side of plasma membrane) [direct assay: PMID 23610400]
- Ccr2 (located in plasma membrane) [sequence alignment: PMID 15995708]